Pathway: 5-phospho-alpha-D-ribose 1-diphosphate biosynthesis
Organism: Streptomyces coelicolor (strain ATCC BAA-471 / A3(2) / M145)

Class: Metabolic intermediate biosynthesis

Sub-pathway: 5-phospho-alpha-D-ribose 1-diphosphate from D-ribose 5-phosphate (route I)
Step 1 of 1: Ribose-phosphate pyrophosphokinase, gene prs (SCO3123), UniProt Q9K3U0, EC 2.7.6.1
  D-ribose 5-phosphate + ATP = 5-phospho-alpha-D-ribose 1-diphosphate + AMP + H(+) [RHEA:15609]
  Cofactors: Mg(2+)
  Location: Cytoplasm
  Function: Involved in the biosynthesis of the central metabolite phospho-alpha-D-ribosyl-1-pyrophosphate (PRPP) via the transfer of pyrophosphoryl group from ATP to 1-hydroxyl of ribose-5-phosphate (Rib-5-P).
  Evidence for the pathway: by sequence model
